conserved hypothetical protein (PA3748); also called yfjD

Organism: Pseudomonas aeruginosa PAO1
Location: Cytoplasmic Membrane
General function: oxidation-reduction process
Specific function: oxidoreductase activity, acting on CH-OH group of donors, adenyl nucleotide binding, flavin adenine dinucleotide binding, catalytic activity